Compound: Homotrypanothione disulfide
KEGG compound C16568

## Properties
* Formula: C28H49N9O10S2
* Exact mass: 735.3044
* Mol weight: 735.88

## Reactions
* Homotrypanothione + NADP+ <=> Homotrypanothione disulfide + NADPH + H+ (R08357, EC 1.8.1.12)

## Pathways
* Glutathione metabolism (map00480)

## Cross-references
* PubChem: 51090897
* ChEBI: 80573
* J-GLOBAL: J2.803.729E
